Pathway: L-histidine degradation into L-glutamate
Organism: Burkholderia mallei (strain NCTC 10229)

Class: Amino-acid degradation

Sub-pathway: N-formimidoyl-L-glutamate from L-histidine
Step 1 of 3: Histidine ammonia-lyase, gene hutH (BMA10229_A2919), UniProt A2SA96, EC 4.3.1.3
  L-histidine = trans-urocanate + NH4(+) [RHEA:21232]
  Location: Cytoplasm
  Evidence for the pathway: by sequence model
